A KEGG ortholog group

## Reactions catalysed
S-Adenosyl-L-methionine + Adenine in rRNA <=> S-Adenosyl-L-homocysteine + rRNA containing N6-methyladenine (R07232)

## Functional classification
KEGG Orthology (KO) > Brite Hierarchies > Protein families: genetic information processing > Ribosome biogenesis
Enzymes > 2. Transferases > 2.1  Transferring one-carbon groups > 2.1.1  Methyltransferases > 2.1.1.181  this ortholog
Ribosome biogenesis > Prokaryotic type > rRNA modification factors > 23S rRNA modification factors

This ortholog is 23S rRNA (adenine1618-N6)-methyltransferase.
KEGG ortholog K06970
Symbol: rlmF
EC: 2.1.1.181

## Genes in model organisms
Escherichia coli K-12 MG1655: rlmF
Pseudomonas aeruginosa PAO1: PA3840

## Cross-references
COG: COG3129
GO: 0052907

## References
Sergiev PV et al. The ybiN gene of Escherichia coli encodes adenine-N6 methyltransferase specific for modification of A1618 of 23 S ribosomal RNA, a methylated residue located close to the ribosomal exit tunnel. J Mol Biol 375:291-300 (2008) doi:10.1016/j.jmb.2007.10.051
